Candidate Homo sapiens genes, from OCR of the figure and alias matching: EP300, SLC2A1, CREBBP, VEGFA, TGFB3, TGFA, EGLN3, VHL, PTPN11, PIK3CG, AKT2, GAB1, CRK, HGF, GRB2, SOS2, ARAF, JUN, PAK4, UFSP2

Caption: Predicted target genes of miRNA-34a in renal cell carcinoma pathway [KEGG hsa05211]. Disease pathways for each pathological subtype are shown. Hsa-miR-34a-5p can target several genes in RCC pathway. They have complementary regions at their 3′UTR, 5′UTR, or coding sequence (CDS): HIF-1, VEGF, and TGF-β signaling pathways in clear cell and papillary type II RCC (eosinophilic), as well as MAPK signaling pathway in papillary RCC type I (basophilic). However, candidate genes and the role of miR-34a in oncocytoma and chromophobic RCC pathways are still undetermined. Colored box: miRNA-34a target gene; green color: target on 3′UTR sequence; blue color: target on 5′UTR sequence; pink color: target on CDS; white box: not predicted target.
Paper: MicroRNA-34a: A Key Regulator in the Hallmarks of Renal Cell Carcinoma. Eman A. Toraih, et al. Oxid Med Cell Longev. 2017;2017:3269379. PMC5632457, F1
Pathway figure: Predicted target genes of miRNA-34a in renal cell carcinoma pathway [KEGG hsa05211]
